sulfoquinovose 1-dehydrogenase
Rhea reaction RHEA:47896

Enzyme classification: EC 1.1.1.390, sulfoquinovose 1-dehydrogenase
Equation: 6-sulfo-D-quinovose + NAD(+) = 6-deoxy-6-sulfo-D-glucono-1,5-lactone + NADH + H(+)
Left side:
- 6-sulfo-D-quinovose [6-sulfo-D-quinovose(1−)]: CHEBI:77132; formula C6H11O8S, charge -1; SMILES O=S(=O)([O-])C[C@H]1OC(O)[C@H](O)[C@@H](O)[C@@H]1O
- NAD(+) [NAD(1−)]: CHEBI:57540; formula C21H26N7O14P2, charge -1; SMILES NC(=O)c1ccc[n+]([C@@H]2O[C@H](COP(=O)([O-])OP(=O)([O-])OC[C@H]3O[C@@H](n4cnc5c(N)ncnc54)[C@H](O)[C@@H]3O)[C@@H](O)[C@H]2O)c1
Right side:
- 6-deoxy-6-sulfo-D-glucono-1,5-lactone [6-deoxy-6-sulfoglucono-1,5-lactone(1−)]: CHEBI:88091; formula C6H9O8S, charge -1; SMILES O=C1O[C@H](CS(=O)(=O)[O-])[C@@H](O)[C@H](O)[C@H]1O
- NADH [NADH(2−)]: CHEBI:57945; formula C21H27N7O14P2, charge -2; SMILES NC(=O)C1=CN([C@@H]2O[C@H](COP(=O)([O-])OP(=O)([O-])OC[C@H]3O[C@@H](n4cnc5c(N)ncnc54)[C@H](O)[C@@H]3O)[C@@H](O)[C@H]2O)C=CC1
- H(+) [hydron]: CHEBI:15378; formula H, charge 1; SMILES [H+]
Reaction SMILES (left to right): O=S(=O)([O-])C[C@H]1OC(O)[C@H](O)[C@@H](O)[C@@H]1O.NC(=O)C1=CC=C[N+]([C@@H]2O[C@H](COP(=O)([O-])OP(=O)([O-])OC[C@H]3O[C@@H](N4C=NC5=C4N=CN=C5N)[C@H](O)[C@@H]3O)[C@@H](O)[C@H]2O)=C1>>O=C1O[C@H](CS(=O)(=O)[O-])[C@@H](O)[C@H](O)[C@H]1O.NC(=O)C1=CN([C@@H]2O[C@H](COP(=O)([O-])OP(=O)([O-])OC[C@H]3O[C@@H](N4C=NC5=C4N=CN=C5N)[C@H](O)[C@@H]3O)[C@@H](O)[C@H]2O)C=CC1.[H+]
Status: approved, chemically balanced.
Cross-references: MetaCyc RXN-17096; KEGG R11036

Enzymes curated in Swiss-Prot (1 proteins, 1 organisms):
- Pseudomonas putida (Arthrobacter siderocapsulatus): PpSQ1_00405, Sulfoquinovose 1-dehydrogenase (P0DOV5; experimental; PMID:26195800)

Literature: PMID:26195800
